Type: protein
Organism: Homo sapiens

Curated causal relations that act on it:
1. QYDAFJUKVGVEKO-PKOVDKIBSA-N (small molecule) up-regulates the activity of [this protein] by chemical activation.
  Evidence (PMID 31160049; Homo sapiens, HEK-293A cell; Ligand-GPCR dataset): Here we systematically quantified ligand-induced interactions between 148 GPCRs and all 11 unique G alpha subunit C-termini. For each receptor, we probed chimeric G alpha subunit activation via a transforming growth factor-alpha (TGF alpha) shedding response in HEK293 cells lacking endogenous Gq/11- and G12/13- signaling.   We defined positive coupling if any member of the subfamily scored LogRAi ≥ -1 and negative coupling if all of the members scored LogRAi < -1 (Figure 3A-B). ROC analysis gives AUC = 0.78 (Figure S4A) when considering high-confidence known coupling data and suggested a threshold of LogRAi ≥ -1.0 for defining true couplings.   The score associated to this interaction has a LogRAi ≥ -1.0.

Regulated entity: MRGPRX1
Identifier: Q96LB2
Protein name: Mas-related G protein-coupled receptor member X1